HYOU1 (hypoxia up-regulated 1)
Signalling relations curated in SPIKE. Organism: Homo sapiens.

Interacts with: ARF6 (Y2H) [PMID 17145710]; TRAF6 (Y2H) [PMID 17145710, 17353931]; SGK1 (Y2H) [PMID 17145710, 17353931]; IKBKE (Y2H) [PMID 17145710, 17353931]; HLA-A (Y2H) [PMID 17145710, 17353931]; EXT2 (Y2H) [PMID 17145710, 17353931]; VHL (Y2H) [PMID 17145710]; H2AX (IP) [PMID 20000738]; TNFRSF10D (Y2H) [PMID 17145710, 17353931]; MCC (Y2H) [PMID 17145710]